MNXR136652: trehalose-dimycolate-synthesis

Reaction: M_trehalose_keto_mycolate__1_cyclopropanated_rings + M_trehalose_mycolate___2_cyclopropanated_rings = alpha,alpha-trehalose + Trehalose dimycolate (alpha mycolate + ketomycolate)
Not balanced or not checked.
Compounds:
- M_trehalose_keto_mycolate__1_cyclopropanated_rings (MNXM12171; seedM:cpd16255)
- M_trehalose_mycolate___2_cyclopropanated_rings (MNXM6323; seedM:cpd16252)
- alpha,alpha-trehalose (MNXM1364185; chebi:16551), C12H22O11, charge 0, SMILES OC[C@H]1O[C@H](O[C@H]2O[C@H](CO)[C@@H](O)[C@H](O)[C@H]2O)[C@H](O)[C@@H](O)[C@@H]1O
- Trehalose dimycolate (alpha mycolate + ketomycolate) (MNXM4123; biggM:tdm3)

The same reaction in each source database:
- ModelSEED rxn11376 (trehalose-dimycolate-synthesis; TDMS3; trehalose_dimycolate_synthesis): M_trehalose_mycolate___2_cyclopropanated_rings + M_trehalose_keto_mycolate__1_cyclopropanated_rings = TRHL + trehalose dimycolate (alpha mycolate+ketomycolate)
